Organism: Homo sapiens

Regulation collected from pathway and interaction resources:
1. PRKCA (Protein kinase C alpha type) inhibits [this gene product] [HPRD, NetworKIN, PhosphoNetworks, PhosphoPoint, PhosphoSite, SIGNOR, Sparser, iPTMnet, phosphoELM; PMID 9694886, 12356761, 12409307, 17570479, 17376781, 20233724, 21135065, 24336654, 31189667, 15212956]
2. FLNA (Filamin-A) acts on [this gene product] [Cellinker, DIP, HINT, HPRD, Lit-BM-17; PMID 17215244, 11390379, 11390380]
3. PRKCB (Protein kinase C beta type) inhibits [this gene product] [HPRD, HPRD-phos, PhosphoPoint, PhosphoSite, SIGNOR, iPTMnet, phosphoELM; PMID 12356761, 9694886, 12409307]
4. PRKCG (Protein kinase C gamma type) acts on [this gene product] [HPRD, PhosphoPoint, PhosphoSite, iPTMnet, phosphoELM; PMID 9694886, 12356761, 12409307]
5. LNX1 (E3 ubiquitin-protein ligase LNX) acts on [this gene product] [Cellinker; PMID 12468544]
6. RNF19A (E3 ubiquitin-protein ligase RNF19A) inhibits [this gene product] [HPRD, SIGNOR; PMID 16513638]
7. Signalling regulators without a cited paper, each acts on [this gene product]: PRKCD, PRKCE [HPRD, PhosphoSite, phosphoELM]
8. BRCA1 (Breast cancer type 1 susceptibility protein) induces transcription of [this gene product] [TRRUST; PMID 21296416]
9. GCM2 (Chorion-specific transcription factor GCMb) induces transcription of [this gene product] [SIGNOR, TRRUST, DoRothEA confidence D; PMID 18712808]
10. Transcription factors without a cited paper, each regulates transcription of [this gene product]: E2F1 [PAZAR, RegNetwork, TRED, DoRothEA confidence A]
11. hsa-miR-135b-5p targets the mRNA of [this gene product] [miRTarBase; PMID 23340180, 25320245]
12. 6305 acts on [this gene product] [Guide2Pharma; PMID 10781086, 15234970]
13. 1103 acts on [this gene product] [Guide2Pharma; PMID 9357776]
14. Phosphorylation at Ser875 by PRKCA [PhosphoSite]
15. Phosphorylation at Thr888 by PRKCA [HPRD, KEA, PhosphoNetworks, PhosphoSite, SIGNOR, Sparser, phosphoELM; PMID 12356761, 12409307, 17570479, 9694886, 15212956, 21135065]; PRKCB [HPRD, KEA, SIGNOR; PMID 12356761, 9694886, 12409307]; PRKCG [HPRD, KEA; PMID 12356761, 12409307, 9694886]
16. Phosphorylation at Thr898 by PRKCA [HPRD, PhosphoSite, phosphoELM]; PRKCB [HPRD, PhosphoSite, phosphoELM]; PRKCG [HPRD, PhosphoSite, phosphoELM]; PRKCD [HPRD, PhosphoSite, phosphoELM]; PRKCE [HPRD, PhosphoSite, phosphoELM]
17. Binding partners, no direction known: [this gene product] [BioGRID, HINT, HPRD; PMID 12383267, 9722601, 15239670, 27386547, 27434672, 33603117, 34194040, 34467854, 34916296, 37919470, 38326620, 38632411]

Intercellular roles and location: adhesion, cell adhesion, cell surface, extracellular, intracellular, plasma membrane, plasma membrane transmembrane, receptor, transmembrane

Target: CASR
Identifier: P41180
Protein name: Extracellular calcium-sensing receptor